Reaction: L-PGDS + Amyloid-beta protein 28 = Enzyme-ligand complex
Not balanced or not checked.
Compounds:
- L-PGDS (MNXM1100157; sabiorkM:31010)
- Amyloid-beta protein 28 (MNXM1100177; sabiorkM:31041)
- Enzyme-ligand complex (MNXM162296; sabiorkM:29030)

The same reaction in each source database:
- SABIO-RK: L-PGDS + Amyloid-beta protein 28 = Enzyme-ligand complex

Names: prostaglandin-D synthase
EC numbers: 5.3.99.2 (prostaglandin-D synthase)
Source identifiers: SABIO-RK 15029
MetaNetX MNXR172814
